Il36rn (MGI:MGI:1859325)
GO-CAM causal activity model. Organism: Mus musculus.

Annotated activities:
- Il36rn acts causally upstream of or within negative regulation of interleukin-6 production [genetic interaction: PMID 21860022]